# 3-sn-phosphatidylcholine:dolichol O-acyltransferase
KEGG reaction R04227

[Equation]
Phosphatidylcholine + Dolichol <=> Acyldolichol + 1-Acyl-sn-glycero-3-phosphocholine

[Compounds]
- Phosphatidylcholine (C00157, C10H18NO8PR2)
- Dolichol (C00381, C20H36O(C5H8)n)
- Acyldolichol (C01884, C21H35O2R(C5H8)n)
- 1-Acyl-sn-glycero-3-phosphocholine (C04230, C9H20NO7PR)

[Substrate-product pairs]
- Phosphatidylcholine / 1-Acyl-sn-glycero-3-phosphocholine (RC00037)
- Dolichol / Acyldolichol (RC00041)

[Enzymes]
- phosphatidylcholine---dolichol O-acyltransferase (EC 2.3.1.83)

[Cross-references]
- RHEA: 19288
